Prkag3 (MGI:MGI:1891343)
Organism: Mus musculus
Type: Gene Ontology causal activity model

Annotated activities:
- Prkag3 acts causally upstream of or within response to muscle activity involved in regulation of muscle adaptation [PMID 15857891]
- Prkag3 acts causally upstream of or within negative regulation of glycogen biosynthetic process [PMID 15857891]
- Prkag3 acts causally upstream of or within regulation of glycolytic process [PMID 15857891]
Other statements:
- Prkag3 (contributes to AMP-activated protein kinase activity) [PMID 15857891]